Kinetic measurements of one enzymatic reaction
Arthrobacter pascens: N-substituted formamide deformylase (EC 3.5.1.91), nfdA (Q68AP4). Source: Amine-synthesizing enzyme N-substituted formamide deformylase: screening, purification, characterization, and gene cloning (PMID 15358859).
  - forward direction; rate law Michaelis-Menten; pH 7.5, 25 °C; concentration(N-Benzylformamide) 0.01 M, Km(N-Benzylformamide) 7.5e-05 M, Vmax 0.0008783 mol s^-1 g^-1

Reaction: H2O + N-Benzylformamide <-> Formate + Benzylamine (SABIO-RK)
KEGG Reaction: R07303
MetaNetX Reaction: MNXR149863
Rhea Reaction: 12098 12099 12096 12097
MetaCyc Reaction: 3.5.1.91-RXN